TELO2-TTI1-TTI2 complex
Homo sapiens, CORUM

TTI1 interacts with TELO2 and TTI2, to form the TTT complex, a master regulator of DNA damage response signaling.

Synonyms: Triple T complex; TTT complex
Functions: DNA damage response; response to ionizing radiation; response to DNA damage checkpoint signaling; regulation of cell cycle checkpoint
Cell line: U2OS cells
Purification: anti tag coimmunoprecipitation; molecular sieving; genetic
Reference: PMID 20810650

Subunits (3):
- TELO2 (telomere maintenance 2): Telomere length regulation protein TEL2 homolog
- TTI1 (TELO2 interacting protein 1): TELO2-interacting protein 1 homolog
- TTI2 (TELO2 interacting protein 2): TELO2-interacting protein 2
